# APOD
Organism: Homo sapiens
Identifier: P05090
Protein name: Apolipoprotein D

Regulation collected from pathway and interaction resources:
CTNNB1 (Catenin beta-1) induces transcription of APOD [TFactS; PMID 12782598]
FOXP3 (Forkhead box protein P3) regulates transcription of APOD [HTRIdb; PMID 20554955]
NOTCH3 (Neurogenic locus notch homolog protein 3) represses transcription of APOD [TRRUST; PMID 21705670]
Binding partners, no direction known: APOA2 [BioGRID, HPRD, SPIKE; PMID 7918467, 16189514]; CREB3 [HINT, IntAct; PMID 25910212, 31515488]; POLR2M [HPRD, SPIKE; PMID 16169070]; POLR2M [HPRD, SPIKE; PMID 16169070]; VAPA [HINT, HuRI, InnateDB, IntAct; PMID 25910212, 25416956, 32296183]

Intercellular roles and location: ecm, extracellular, intracellular, ligand, secreted